Organism: Rickettsia akari (strain Hartford)

Member: Beta-ketoacyl-[acyl-carrier-protein] synthase III, gene fabH (A1C_06015), UniProt A8GPW1, EC 2.3.1.180
  malonyl-[ACP] + acetyl-CoA + H(+) = 3-oxobutanoyl-[ACP] + CO2 + CoA [RHEA:12080]
  Location: Cytoplasm
  Evidence for the pathway: by sequence model

Pathway: fatty acid biosynthesis (lipid metabolism) in Rickettsia akari (strain Hartford).
